coiled-coil domain-containing protein 62
KEGG ortholog K26436
Symbol: CCD62

Diseases
- Globozoospermia (H01208)
- Spermatogenic failure (H01282)

Functional classification
- KEGG Orthology (KO) > Not Included in Pathway or Brite > Unclassified: signaling and cellular processes > Signaling proteins

Genes in model organisms
- Homo sapiens (human): CCDC62
- Mus musculus (house mouse): Ccdc62
- Rattus norvegicus (rat): Ccdc62
- Danio rerio (zebrafish): ccdc62

Cross-references
- GO: 0030331 0030374

References
- Chen M et al. CCDC62/ERAP75 functions as a coactivator to enhance estrogen receptor beta-mediated transactivation and target gene expression in prostate cancer  cells. Carcinogenesis 30:841-50 (2009) doi:10.1093/carcin/bgn288
